Pathway figure: Differentially expressed pathways in LGG based on WWOX/HIF1A ratio
Paper: Prognostic Significance of WWOX/HIF1A Ratio in Cancer Subtypes: Insights into Metabolism, ECM, and EMT. Izabela Baryła, et al. Biology (Basel). 2025 Sep;14(9). PMC12467568, F23
Automatic matches of the figure's words to Homo sapiens gene names (unchecked): AR, MAK, VHL, PDF, BOK

Caption: Differentially expressed pathways in LGG based on WWOX/HIF1A ratio. This figure summarizes key signalling and metabolic pathways differentially regulated in LGG tumours stratified by WWOX/HIF1A ratio. Yellow indicates pathways enriched in good-prognosis tumours, pink denotes pathways upregulated in poor-prognosis tumours, emphasizing the balance between metabolic regulation, immune response, and tumour aggressiveness, and green indicates genes with unchanged expression
